MNXR200392: reaction in the MetaNetX namespace

Reaction: diphosphate (MNXM11) + 2 H(+) (MNXM1) + 3-aminopiperidine-2-one (MNXM483651) + AMP (MNXM728294) = ATP (MNXM3) + L-ornithine (MNXM741175)
Mass and charge balanced.
Compounds:
- diphosphate (MNXM11; chebi:33019), HO7P2, charge -3, SMILES [H]OP(=O)([O-])OP(=O)([O-])[O-]
- H(+) (MNXM1; mnx:PROTON), H, charge 1, SMILES [H+]
- 3-aminopiperidine-2-one (MNXM483651; chebi:76341), C5H10N2O, charge 0, SMILES NC1CCCNC1=O
- AMP (MNXM728294; chebi:456215), C10H12N5O7P, charge -2, SMILES NC1=NC=NC2=C1N=CN2[C@@H]1O[C@H](COP(=O)([O-])[O-])[C@@H](O)[C@H]1O
- ATP (MNXM3; chebi:30616), C10H12N5O13P3, charge -4, SMILES NC1=NC=NC2=C1N=CN2[C@@H]1O[C@H](COP(=O)([O-])OP(=O)([O-])OP(=O)([O-])[O-])[C@@H](O)[C@H]1O
- L-ornithine (MNXM741175; chebi:46911), C5H13N2O2, charge 1, SMILES [NH3+]CCC[C@H]([NH3+])C(=O)[O-]

The same reaction in each source database:
- MetaCyc RXN-23921: L-ornithine + ATP => 3-aminopiperidine-2-one + AMP + diphosphate + H+
